SART1: innate immunity interactions
Curated in InnateDB. Organism: Homo sapiens.

APP interacts with SART1 (physical association). protein array, PMID 21832049
SUZ12 interacts with SART1 (physical association). anti bait coimmunoprecipitation, epithelial cell, prostate gland, PMID 24457600; affinity chromatography technology, PMID 24457600
ZRSR2 interacts with SART1 (physical association). anti tag coimmunoprecipitation, epithelial cell, embryonic kidney cell line, PMID 26186194